Quinones
organism not stated, Comparative Toxicogenomics Database, MeSH D011809

Interactions in context:
- NQO1 protein affects the metabolism of Quinones (PMID 15871734)
